D-tagatose 6-phosphate degradation in Escherichia coli O157:H7

Class: Carbohydrate metabolism

Sub-pathway: D-glyceraldehyde 3-phosphate and glycerone phosphate from D-tagatose 6-phosphate
Step 2 of 2: D-tagatose-1,6-bisphosphate aldolase subunit GatY, gene gatY (Z3259), UniProt Q8X4R2, EC 4.1.2.40
  D-tagatofuranose 1,6-bisphosphate = D-glyceraldehyde 3-phosphate + dihydroxyacetone phosphate [RHEA:22948]
  Cofactors: Zn(2+)
  Function: Catalytic subunit of the tagatose-1,6-bisphosphate aldolase GatYZ, which catalyzes the reversible aldol condensation of dihydroxyacetone phosphate (DHAP or glycerone-phosphate) with glyceraldehyde 3-phosphate (G3P) to produce tagatose 1,6-bisphosphate (TBP). Requires GatZ subunit for full activity and stability. Is involved in the catabolism of galactitol.
  Evidence for the pathway: by sequence model
Step 2 of 2: D-tagatose-1,6-bisphosphate aldolase subunit GatZ, gene gatZ (Z3258), UniProt Q8X7H4
  Function: Component of the tagatose-1,6-bisphosphate aldolase GatYZ that is required for full activity and stability of the Y subunit. Could have a chaperone-like function for the proper and stable folding of GatY. When expressed alone, GatZ does not show any aldolase activity. Is involved in the catabolism of galactitol (By similarity).
Step 2 of 2: D-tagatose-1,6-bisphosphate aldolase subunit KbaY, gene kbaY (Z4491), UniProt P0AB76, EC 4.1.2.40
  D-tagatofuranose 1,6-bisphosphate = D-glyceraldehyde 3-phosphate + dihydroxyacetone phosphate [RHEA:22948]
  Cofactors: Zn(2+)
  Evidence for the pathway: by sequence model
Step 2 of 2: D-tagatose-1,6-bisphosphate aldolase subunit KbaZ, gene kbaZ (Z4484), UniProt Q8XAD0
  Function: Component of the tagatose-1,6-bisphosphate aldolase KbaYZ that is required for full activity and stability of the Y subunit. Could have a chaperone-like function for the proper and stable folding of KbaY. When expressed alone, KbaZ does not show any aldolase activity.
  Evidence for the pathway: by sequence model
